iEcDH1_1363: Other Amino Acid Metabolism
Organism: Escherichia coli DH1
1 reaction and 1 gene.
The model file names no subsystems; reactions are grouped by the subsystem or pathway that their identifiers have in BiGG, VMH, KEGG or MetaCyc, so a group may be only a fragment of its pathway.

1. Choline dehydrogenase, EC 1.1.1.1
   Choline + NAD+ => Betaine aldehyde + H+ + NADH  (cytosol)
   Genes: EcDH1_3295